MNXR177215: RXN-8393.c

Reaction: dimorphecolate = (9Z,12E)-octadecadienoic acid
Not balanced or not checked.
Compounds:
- dimorphecolate (MNXM1108180; metacycM:CPD-8204), C18H31O3, charge -1, SMILES CCCCC/C=C/C=C/C(O)CCCCCCCC(=O)[O-]
- (9Z,12E)-octadecadienoic acid (MNXM173941; chebi:86141), C18H32O2, charge 0, SMILES CCCCC/C=C/C/C=C\CCCCCCCC(=O)O

The same reaction in each source database:
- ModelSEED rxn24890 (RXN-8393.c): 18:2delta9cis,12trans = 9-hydroxy-18:2delta10trans,12trans
